iCBG21FR (BioModels MODEL2102050001): G cgb01120 (part 2 of 2)
Organism: Corynebacterium glutamicum ATCC 13032
168 reactions and 167 genes.

85. Acylphosphatase (C16:0)
   H2O + Hexadecanoyl-phosphate (n-C16:0) -> Hexadecanoate (n-C16:0) + 2 H+ + Phosphate  (cytosol)
   Genes: lcl_NC_006958_1_prot_WP_003856367_1_1960
   MetaNetX MNXR95879

86. Acylphosphatase (C16:1)
   Hexadecanoyl-phosphate (n-C16:1) + H2O -> Hexadecenoate (n-C16:1) + 2 H+ + Phosphate  (cytosol)
   Genes: lcl_NC_006958_1_prot_WP_003856367_1_1960
   MetaNetX MNXR95880

87. Acylphosphatase (C18:0)
   H2O + Octadecanoyl-phosphate (n-C18:0) -> Octadecanoate (n-C18:0) + 2 H+ + Phosphate  (cytosol)
   Genes: lcl_NC_006958_1_prot_WP_003856367_1_1960
   MetaNetX MNXR95881

88. Acylphosphatase (C18:1)
   Octadecanoyl-phosphate (n-C18:1) + H2O -> Octadecenoate (n-C18:1) + 2 H+ + Phosphate  (cytosol)
   Genes: lcl_NC_006958_1_prot_WP_003856367_1_1960
   MetaNetX MNXR95882

89. Aspartate-semialdehyde dehydrogenase, EC 1.2.1.11
   L-Aspartate 4-semialdehyde + Phosphate + NADP+ <-> 4-Phospho-L-aspartate + H+ + NADPH  (cytosol)
   Genes: lcl_NC_006958_1_prot_WP_011013506_1_251
   Rhea 24286, 24287; KEGG R02291; MetaNetX MNXR96039

90. Aspartate kinase, EC 2.7.2.4
   ATP + L-Aspartate <-> 4-Phospho-L-aspartate + ADP  (cytosol)
   Genes: lcl_NC_006958_1_prot_WP_003855724_1_250
   Rhea 23779, 23777; KEGG R00480; MetaNetX MNXR96085

91. Benzoate 1,2-dioxygenase, EC 1.14.12.10
   NADH + H+ + O2 + Benzoate -> NAD+ + Cis-1,2-Dihydroxycyclohexa-3,5-diene-1-carboxylate  (cytosol)
   Genes: lcl_NC_006958_1_prot_WP_011015095_1_2287 or (lcl_NC_006958_1_prot_WP_003859226_1_2288 and lcl_NC_006958_1_prot_WP_011015095_1_2287) or (lcl_NC_006958_1_prot_WP_003859226_1_2288 and lcl_NC_006958_1_prot_WP_011015094_1_2286 and lcl_NC_006958_1_prot_WP_011015095_1_2287)
   Rhea 12636, 12635; KEGG R05621; MetaNetX MNXR96359

92. 1,2-dihydrodihydroxybenzoate dehydrogenase, EC 1.3.1.25
   NAD+ + Cis-1,2-Dihydroxycyclohexa-3,5-diene-1-carboxylate -> NADH + Catechol + CO2  (cytosol)
   Genes: lcl_NC_006958_1_prot_WP_011015096_1_2289
   Rhea 11563, 11561; KEGG R00813; MetaNetX MNXR96366

93. Catechol 1,2-dioxygenase;, EC 1.13.11.1
   Catechol + O2 -> 2 H+ + Cis,cis-Muconate  (cytosol)
   Genes: lcl_NC_006958_1_prot_WP_011015093_1_2285
   Rhea 23854, 23855; KEGG R00817; MetaNetX MNXR96458

94. Muconate cycloisomerase, EC 5.5.1.1
   Cis,cis-Muconate + H+ <-> Mucolactone  (cytosol)
   Genes: lcl_NC_006958_1_prot_WP_011015092_1_2284
   Rhea 10640, 10643; KEGG R03959; MetaNetX MNXR101764

95. Choline dehydrogenase, EC 1.1.1.1, 1.1.1.-
   NAD+ + Choline -> NADH + Betaine aldehyde + H+  (cytosol)
   Genes: lcl_NC_006958_1_prot_WP_011014164_1_1124
   Rhea 33054, 33053; KEGG R08557; MetaNetX MNXR96697

96. Betaine-aldehyde dehydrogenase, EC 1.2.1.8
   NAD+ + H2O + Betaine aldehyde -> NADH + 2 H+ + Glycine betaine  (cytosol)
   Genes: lcl_NC_006958_1_prot_WP_011013720_1_527
   Rhea 15305, 15306; KEGG R02565; MetaNetX MNXR96237

97. Betaine-aldehyde dehydrogenase, EC 1.2.1.8
   H2O + Betaine aldehyde + NADP+ -> 2 H+ + NADPH + Glycine betaine  (cytosol)
   Genes: lcl_NC_006958_1_prot_WP_011013720_1_527
   Rhea 30070, 30069; KEGG R02566; MetaNetX MNXR96238

98. CDP-diacylglycerol synthetase (n-C12:0), EC 2.7.7.41
   1,2-didodecanoyl-sn-glycerol 3-phosphate + H+ + CTP -> CDP-1,2-didodecanoylglycerol + Diphosphate  (cytosol)
   Genes: lcl_NC_006958_1_prot_WP_011014801_1_1881
   MetaNetX MNXR97154

99. CDP-diacylglycerol synthetase (n-C14:0), EC 2.7.7.41
   H+ + CTP + 1,2-ditetradecanoyl-sn-glycerol 3-phosphate -> CDP-1,2-ditetradecanoylglycerol + Diphosphate  (cytosol)
   Genes: lcl_NC_006958_1_prot_WP_011014801_1_1881
   MetaNetX MNXR97155

100. CDP-diacylglycerol synthetase (n-C16:0), EC 2.7.7.41
   1,2-dihexadecanoyl-sn-glycerol 3-phosphate + H+ + CTP -> Diphosphate + CDP-1,2-dihexadecanoylglycerol  (cytosol)
   Genes: lcl_NC_006958_1_prot_WP_003857552_1_1919 or lcl_NC_006958_1_prot_WP_011014801_1_1881
   MetaNetX MNXR97157

101. CDP-diacylglycerol synthetase (n-C16:1), EC 2.7.7.41
   CTP + 1,2-dihexadec-9-enoyl-sn-glycerol 3-phosphate + H+ -> CDP-1,2-dihexadec-9-enoylglycerol + Diphosphate  (cytosol)
   Genes: lcl_NC_006958_1_prot_WP_011014801_1_1881
   MetaNetX MNXR97159

102. CDP-diacylglycerol synthetase (n-C18:0), EC 2.7.7.41
   1,2-dioctadecanoyl-sn-glycerol 3-phosphate + H+ + CTP -> CDP-1,2-dioctadecanoylglycerol + Diphosphate  (cytosol)
   Genes: lcl_NC_006958_1_prot_WP_011014801_1_1881
   MetaNetX MNXR97160

103. CDP-diacylglycerol synthetase (n-C18:1), EC 2.7.7.41
   1,2-dioctadec-11-enoyl-sn-glycerol 3-phosphate + H+ + CTP -> CDP-1,2-dioctadec-11-enoylglycerol + Diphosphate  (cytosol)
   Genes: lcl_NC_006958_1_prot_WP_011014801_1_1881
   MetaNetX MNXR97161

104. Fructose-bisphosphate aldolase, EC 4.1.2.13
   D-Fructose 1,6-bisphosphate <-> Glyceraldehyde 3-phosphate + Dihydroxyacetone phosphate  (cytosol)
   Genes: lcl_NC_006958_1_prot_WP_011015363_1_2644
   Rhea 14729, 14730; KEGG R01068; MetaNetX MNXR99459

105. Triose-phosphate isomerase, EC 5.3.1.1
   Dihydroxyacetone phosphate <-> Glyceraldehyde 3-phosphate  (cytosol)
   Genes: lcl_NC_006958_1_prot_WP_011014466_1_1541
   Rhea 18588, 18586; KEGG R01015; MetaNetX MNXR104918

106. Glyceraldehyde-3-phosphate dehydrogenase, EC 1.2.1.59, 1.2.1.12
   Glyceraldehyde 3-phosphate + NAD+ + Phosphate <-> NADH + H+ + 3-Phospho-D-glyceroyl phosphate  (cytosol)
   Genes: lcl_NC_006958_1_prot_2828 or lcl_NC_006958_1_prot_WP_003862250_1_1543 or lcl_NC_006958_1_prot_WP_011013988_1_910
   Rhea 10302, 10303; KEGG R01061; MetaNetX MNXR100040

107. Phosphoglycerate kinase, EC 2.7.2.3
   ATP + 3-Phospho-D-glycerate <-> ADP + 3-Phospho-D-glyceroyl phosphate  (cytosol)
   Genes: lcl_NC_006958_1_prot_WP_003862252_1_1542
   Rhea 14801, 14802; KEGG R01512; MetaNetX MNXR102538

108. Transaldolase, EC 2.2.1.2
   Glyceraldehyde 3-phosphate + Sedoheptulose 7-phosphate <-> D-Fructose 6-phosphate + D-Erythrose 4-phosphate  (cytosol)
   Genes: lcl_NC_006958_1_prot_WP_003856053_1_1530
   Rhea 17054, 17053; KEGG R01827; MetaNetX MNXR104715

109. Glucose-6-phosphate isomerase, EC 5.3.1.9
   D-Glucose 6-phosphate <-> D-Fructose 6-phosphate  (cytosol)
   Genes: lcl_NC_006958_1_prot_WP_011013928_1_827
   MetaNetX MNXR102535

110. Fructose-bisphosphatase, EC 3.1.3.11
   H2O + D-Fructose 1,6-bisphosphate -> D-Fructose 6-phosphate + Phosphate  (cytosol)
   Genes: lcl_NC_006958_1_prot_WP_003856830_1_987 or lcl_NC_006958_1_prot_WP_011013898_1_776
   Rhea 11066, 11067; MetaNetX MNXR99465

111. Glycolaldehyde dehydrogenase, EC 1.2.1.21
   Glycolaldehyde + H2O + NAD+ -> NADH + 2 H+ + Glycolate  (cytosol)
   Genes: lcl_NC_006958_1_prot_WP_011013720_1_527 or lcl_NC_006958_1_prot_WP_011015295_1_2545
   Rhea 20001, 20002; KEGG R01333; MetaNetX MNXR100060

112. D-Glyceraldehyde dehydrogenase, EC 1.2.1.3
   D-Glyceraldehyde + NAD+ + H2O -> (R)-Glycerate + NADH + 2 H+  (cytosol)
   Genes: lcl_NC_006958_1_prot_WP_011013720_1_527 or lcl_NC_006958_1_prot_WP_011015295_1_2545 or lcl_NC_006958_1_prot_WP_011015386_1_2669
   Rhea 30784, 30785; KEGG R01752; MetaNetX MNXR100310

113. Glycerate kinase, EC 2.7.1.31
   ATP + (R)-Glycerate -> H+ + ADP + 3-Phospho-D-glycerate  (cytosol)
   Genes: lcl_NC_006958_1_prot_WP_011014866_1_1973 or lcl_NC_006958_1_prot_WP_080558832_1_1792
   Rhea 23519, 23516; KEGG R01514; MetaNetX MNXR100328

114. Phosphoglycerate dehydrogenase, EC 1.1.1.95
   NAD+ + 3-Phospho-D-glycerate -> NADH + 3-Phosphohydroxypyruvate + H+  (cytosol)
   Genes: lcl_NC_006958_1_prot_WP_003854094_1_1246
   Rhea 12642, 12641; KEGG R01513; MetaNetX MNXR102527

115. Phosphoglycerate mutase, EC 5.4.2.11, 5.4.2.12, 5.4.2.1
   D-Glycerate 2-phosphate <-> 3-Phospho-D-glycerate  (cytosol)
   Genes: lcl_NC_006958_1_prot_WP_003855496_1_392 or lcl_NC_006958_1_prot_WP_003859605_1_2123 or lcl_NC_006958_1_prot_WP_011013662_1_443
   Rhea 15901, 15902; KEGG R01518; MetaNetX MNXR102547

116. Glycerate kinase, EC 2.7.1.165, 2.7.1.31
   ATP + (R)-Glycerate -> H+ + ADP + D-Glycerate 2-phosphate  (cytosol)
   Genes: lcl_NC_006958_1_prot_WP_011014866_1_1973
   Rhea 27379, 27378; KEGG R08572; MetaNetX MNXR100329

117. Gluconokinase, EC 2.7.1.12
   ATP + D-Gluconate -> 6-Phospho-D-gluconate + H+ + ADP  (cytosol)
   Genes: lcl_NC_006958_1_prot_WP_011015160_1_2364 or lcl_NC_006958_1_prot_WP_011015563_1_2876
   Rhea 19435, 19436; KEGG R01737; MetaNetX MNXR100390

118. Phosphogluconate dehydrogenase, EC 1.1.1.351, 1.1.1.44
   6-Phospho-D-gluconate + NADP+ -> D-Ribulose 5-phosphate + CO2 + NADPH  (cytosol)
   Genes: lcl_NC_006958_1_prot_WP_003863756_1_1411
   Rhea 10119, 10117; KEGG R01528; MetaNetX MNXR100389

119. Ribulose 5-phosphate 3-epimerase, EC 5.1.3.1
   D-Ribulose 5-phosphate <-> D-Xylulose 5-phosphate  (cytosol)
   Genes: lcl_NC_006958_1_prot_WP_011014472_1_1553
   Rhea 13680, 13679; KEGG R01529; MetaNetX MNXR104083

120. Ribose-5-phosphate isomerase, EC 5.3.1.6
   Alpha-D-Ribose 5-phosphate <-> D-Ribulose 5-phosphate  (cytosol)
   Genes: lcl_NC_006958_1_prot_WP_003859211_1_2302
   MetaNetX MNXR104084

121. Homocysteine S-methyltransferase, EC 2.1.1.-, 2.1.1.10
   S-Adenosyl-L-methionine + L-Homocysteine -> L-Methionine + S-Adenosyl-L-homocysteine + H+  (cytosol)
   Genes: lcl_NC_006958_1_prot_WP_011013645_1_418
   Rhea 21822, 21821; KEGG R00650; MetaNetX MNXR100577

122. HSDx
   NADH + L-Aspartate 4-semialdehyde + H+ -> L-Homoserine + NAD+  (cytosol)
   Genes: lcl_NC_006958_1_prot_WP_003854900_1_1147

123. Homoserine kinase, EC 2.7.1.39
   L-Homoserine + ATP -> O-Phospho-L-homoserine + H+ + ADP  (cytosol)
   Genes: lcl_NC_006958_1_prot_WP_011014183_1_1148
   Rhea 13988, 13987; KEGG R01771; MetaNetX MNXR100737

124. Threonine synthase, EC 4.2.3.1
   O-Phospho-L-homoserine + H2O -> L-Threonine + Phosphate  (cytosol)
   Genes: lcl_NC_006958_1_prot_WP_011014964_1_2110
   Rhea 10843, 10841; KEGG R01466; MetaNetX MNXR104846

125. Homoserine dehydrogenase (NADPH), EC 1.1.1.3
   L-Aspartate 4-semialdehyde + NADPH + H+ -> L-Homoserine + NADP+  (cytosol)
   Genes: lcl_NC_006958_1_prot_WP_003854900_1_1147
   Rhea 15761, 15762; KEGG R01775; MetaNetX MNXR100734

126. Isocitrate lyase, EC 4.1.3.1
   Isocitrate -> Glyoxylate + Succinate  (cytosol)
   Genes: lcl_NC_006958_1_prot_WP_003859378_1_2213
   Rhea 13247, 13246; KEGG R00479; MetaNetX MNXR100789

127. Glyoxylate oxidase
   Glyoxylate + H2O + NAD+ -> NADH + 2 H+ + Oxalate  (cytosol)
   Genes: lcl_NC_006958_1_prot_WP_011013720_1_527 or lcl_NC_006958_1_prot_WP_011015295_1_2545 or lcl_NC_006958_1_prot_WP_011015386_1_2669
   MetaNetX MNXR100304

128. Ketoinositol reductase
   Myo-Inositol + NADP+ <-> 2-Inosose + H+ + NADPH  (cytosol)
   Genes: lcl_NC_006958_1_prot_WP_003855225_1_2925
   MetaNetX MNXR100838

129. Inositol catabolic reactions  lumped
   2-Inosose + ATP -> Malonate semialdehyde + 2 H+ + Dihydroxyacetone phosphate + ADP  (cytosol)
   Genes: lcl_NC_006958_1_prot_WP_003857138_1_157 and lcl_NC_006958_1_prot_WP_003862468_1_160 and lcl_NC_006958_1_prot_WP_011013434_1_161
   MetaNetX MNXR100843

130. Inositol 2-dehydrogenase, EC 1.1.1.18
   Myo-Inositol + NAD+ -> NADH + 2-Inosose + H+  (cytosol)
   Genes: lcl_NC_006958_1_prot_WP_003855225_1_2925 or lcl_NC_006958_1_prot_WP_011013436_1_163 or lcl_NC_006958_1_prot_WP_011013443_1_170
   Rhea 16949, 16950; KEGG R01183; MetaNetX MNXR100842

131. Lactaldehyde dehydrogenase, EC 1.2.1.22
   L-Lactaldehyde + NAD+ + H2O -> NADH + 2 H+ + L-Lactate  (cytosol)
   Genes: lcl_NC_006958_1_prot_WP_011013720_1_527 or lcl_NC_006958_1_prot_WP_011015295_1_2545 or lcl_NC_006958_1_prot_WP_011015386_1_2669
   Rhea 14280, 14277; KEGG R01446; MetaNetX MNXR101018

132. 5 carboxy 2 oxohept 3 enedioate decarboxylation
   H+ + 5-Carboxy-2-oxohept-3-enedioate -> 2-Hydroxyhepta-2-4-dienedioate + CO2  (cytosol)
   Genes: lcl_NC_006958_1_prot_WP_004567937_1_2890
   MetaNetX MNXR142617

133. 2-hydroxyhepta-2,4-diene-1,7-dioate isomerase
   2-Hydroxyhepta-2-4-dienedioate <-> 2-Oxohept-3-ene-1,7-dioate  (cytosol)
   Genes: lcl_NC_006958_1_prot_WP_004567937_1_2890
   MetaNetX MNXR143163

134. Phosphoglucomutase, EC 5.4.2.5, 5.4.2.8, 5.4.2.2
   D-Glucose 1-phosphate <-> D-Glucose 6-phosphate  (cytosol)
   Genes: lcl_NC_006958_1_prot_WP_011014410_1_1465 or lcl_NC_006958_1_prot_WP_011015199_1_2420
   KEGG R08639; MetaNetX MNXR102548

135. Glucose 6-phosphate dehydrogenase, EC 1.1.1.363, 1.1.1.49
   D-Glucose 6-phosphate + NADP+ <-> 6-phospho-D-glucono-1,5-lactone + H+ + NADPH  (cytosol)
   Genes: lcl_NC_006958_1_prot_WP_011014457_1_1531
   Rhea 15844, 15841; KEGG R00835; MetaNetX MNXR99907

136. 6-phosphogluconolactonase, EC 3.1.1.31
   6-phospho-D-glucono-1,5-lactone + H2O -> 6-Phospho-D-gluconate + H+  (cytosol)
   Genes: lcl_NC_006958_1_prot_WP_003862263_1_1533
   Rhea 12559, 12558; KEGG R02035; MetaNetX MNXR102539

137. PPGKr
   D-Glucose 6-phosphate + H2O -> D-Glucose + Phosphate  (cytosol)
   Genes: lcl_NC_006958_1_prot_WP_011014747_1_1809

138. Hexokinase (D-glucose:ATP), EC 2.7.1.1, 2.7.1.2
   ATP + D-Glucose -> H+ + ADP + D-Glucose 6-phosphate  (cytosol)
   Genes: lcl_NC_006958_1_prot_WP_011014942_1_2078
   Rhea 17825, 17827; KEGG R00299; MetaNetX MNXR100612

139. Phenylphosphate synthase, EC 2.7.9.-
   ATP + Phenol + H2O -> AMP + Phosphate + Phenylphosphate + 2 H+  (cytosol)
   Genes: lcl_NC_006958_1_prot_WP_011013724_1_532 and lcl_NC_006958_1_prot_WP_011013725_1_533
   KEGG R05625; MetaNetX MNXR102630

140. Porphobilinogen synthase, EC 4.2.1.24
   2 5-Amino-4-oxopentanoate -> Porphobilinogen + 2 H2O + H+  (cytosol)
   Genes: lcl_NC_006958_1_prot_WP_011013646_1_420
   Rhea 24066, 24067; KEGG R00036; MetaNetX MNXR103095

141. Hydroxymethylbilane synthase, EC 2.5.1.61, 4.3.1.8
   4 Porphobilinogen + H2O -> Hydroxymethylbilane + 4 Ammonium  (cytosol)
   Genes: lcl_NC_006958_1_prot_WP_011013637_1_406
   Rhea 13188, 13187; KEGG R00084; MetaNetX MNXR100658

142. Uroporphyrinogen-III synthase, EC 4.2.1.75
   Hydroxymethylbilane -> Uroporphyrinogen III + H2O  (cytosol)
   Genes: lcl_NC_006958_1_prot_WP_011013645_1_418
   Rhea 18968, 18966; KEGG R03165; MetaNetX MNXR105139

143. Uroporphyrinogen methyltransferase, EC 2.1.1.107
   2 S-Adenosyl-L-methionine + Uroporphyrinogen III -> Dihydrosirohydrochlorin + 2 S-Adenosyl-L-homocysteine + H+  (cytosol)
   Genes: lcl_NC_006958_1_prot_WP_011014811_1_1896
   Rhea 32460, 32462; KEGG R03194; MetaNetX MNXR105137

144. Sirohydrochlorin dehydrogenase (NAD), EC 1.3.1.76
   Dihydrosirohydrochlorin + NAD+ -> NADH + Sirohydrochlorin + H+  (cytosol)
   Genes: lcl_NC_006958_1_prot_WP_011014811_1_1896
   Rhea 15613, 15614; KEGG R03947; MetaNetX MNXR104373

145. Sirohydrochlorin ferrochelatase, EC 4.99.1.4
   Fe2+ + Sirohydrochlorin -> 3 H+ + Siroheme  (cytosol)
   Genes: lcl_NC_006958_1_prot_WP_011014811_1_1896
   Rhea 24363, 24361; KEGG R02864; MetaNetX MNXR104375

146. SHCHD3
   Dihydrosirohydrochlorin + NAD+ -> Sirohydrochlorin 2 + NADH + 2 H+  (cytosol)
   Genes: lcl_NC_006958_1_prot_WP_011014811_1_1896
   MetaNetX MNXR104374

147. SHCHF2
   Sirohydrochlorin 2 + Fe2+ -> 2 H+ + Siroheme  (cytosol)
   Genes: lcl_NC_006958_1_prot_WP_011014811_1_1896
   MetaNetX MNXR104376

148. Propionyl-CoA carboxylase, EC 6.4.1.3
   Propanoyl-CoA + ATP + Bicarbonate -> H+ + ADP + (S)-Methylmalonyl-CoA + Phosphate  (cytosol)
   Genes: lcl_NC_006958_1_prot_WP_011013826_1_677
   Rhea 23722, 23723; KEGG R01859; MetaNetX MNXR103100

149. Phosphoribosylpyrophosphate synthetase, EC 2.7.6.1
   ATP + Alpha-D-Ribose 5-phosphate <-> 5-Phospho-alpha-D-ribose 1-diphosphate + AMP + H+  (cytosol)
   Genes: lcl_NC_006958_1_prot_WP_003860060_1_916
   MetaNetX MNXR103215

150. Phosphate acetyltransferase, EC 2.3.1.8, 2.3.1.222
   Propanoyl-CoA + Phosphate -> Propanoyl phosphate + CoA  (cytosol)
   Genes: lcl_NC_006958_1_prot_WP_011015350_1_2628
   Rhea 28046, 28047; KEGG R00921; MetaNetX MNXR102416

151. Sulfate adenylyltransferase, EC 2.7.7.4
   Sulfate + ATP + H+ -> Diphosphate + Adenosine 5'-phosphosulfate  (cytosol)
   Genes: lcl_NC_006958_1_prot_WP_003862775_1_2685 or (lcl_NC_006958_1_prot_WP_003862775_1_2685 and lcl_NC_006958_1_prot_WP_011015403_1_2686)
   Rhea 18135, 18136; KEGG R00529; MetaNetX MNXR104240

152. Adenylyl-sulfate kinase, EC 2.7.1.25
   ATP + Adenosine 5'-phosphosulfate -> H+ + 3'-Phosphoadenylyl sulfate + ADP  (cytosol)
   Genes: lcl_NC_006958_1_prot_WP_011013584_1_339 or (lcl_NC_006958_1_prot_WP_003862775_1_2685 and lcl_NC_006958_1_prot_WP_011015403_1_2686)
   Rhea 24154, 24155; KEGG R00509; MetaNetX MNXR95159

153. Phosphoadenylyl-sulfate reductase (thioredoxin), EC 1.8.4.8
   3'-Phosphoadenylyl sulfate + Reduced thioredoxin -> Adenosine 3',5'-bisphosphate + Oxidized thioredoxin + 2 H+ + Sulfite  (cytosol)
   Genes: lcl_NC_006958_1_prot_WP_003853541_1_2687 or lcl_NC_006958_1_prot_WP_003861174_1_2844
   KEGG R02021; MetaNetX MNXR102376

154. 3',5'-bisphosphate nucleotidase, EC 3.1.3.7, 3.1.3.97
   Adenosine 3',5'-bisphosphate + H2O -> AMP + Phosphate  (cytosol)
   Genes: lcl_NC_006958_1_prot_WP_003862394_1_821
   Rhea 10043, 10041; KEGG R00188; MetaNetX MNXR96321

155. Sulfate adenyltransferase, EC 2.7.7.4
   ATP + Sulfate + GTP + H2O -> Phosphate + GDP + Diphosphate + Adenosine 5'-phosphosulfate  (cytosol)
   Genes: lcl_NC_006958_1_prot_WP_003862775_1_2685 or lcl_NC_006958_1_prot_WP_011013696_1_484 or lcl_NC_006958_1_prot_WP_011013982_1_902 or (lcl_NC_006958_1_prot_WP_003862775_1_2685 and lcl_NC_006958_1_prot_WP_011015403_1_2686)
   MetaNetX MNXR104241

156. Succinyl-diaminopimelate desuccinylase, EC 3.5.1.18
   N-Succinyl-LL-2,6-diaminoheptanedioate + H2O -> LL-2,6-Diaminoheptanedioate + Succinate  (cytosol)
   Genes: lcl_NC_006958_1_prot_WP_011014127_1_1076 or lcl_NC_006958_1_prot_WP_011015415_1_2701
   Rhea 22609, 22608; KEGG R02734; MetaNetX MNXR104300

157. Diaminopimelate epimerase, EC 5.1.1.7
   LL-2,6-Diaminoheptanedioate <-> Meso-2,6-Diaminoheptanedioate  (cytosol)
   Genes: lcl_NC_006958_1_prot_WP_011014772_1_1842
   Rhea 15393, 15394; KEGG R02735; MetaNetX MNXR97143

158. Diaminopimelate decarboxylase, EC 4.1.1.20
   Meso-2,6-Diaminoheptanedioate + H+ -> L-Lysine + CO2  (cytosol)
   Genes: lcl_NC_006958_1_prot_WP_011014180_1_1145 or lcl_NC_006958_1_prot_WP_011265883_1_2027
   Rhea 15101, 15102; KEGG R00451; MetaNetX MNXR97141

159. Urease, EC 3.5.1.5
   H2O + 2 H+ + Urea -> 2 Ammonium + CO2  (cytosol)
   Genes: lcl_NC_006958_1_prot_WP_003857708_1_85 or lcl_NC_006958_1_prot_WP_011013378_1_87 or (lcl_NC_006958_1_prot_WP_011013377_1_86 and lcl_NC_006958_1_prot_WP_011013378_1_87) or (lcl_NC_006958_1_prot_WP_003857708_1_85 and lcl_NC_006958_1_prot_WP_011013377_1_86 and lcl_NC_006958_1_prot_WP_011013378_1_87) or (lcl_NC_006958_1_prot_WP_003857703_1_90 and lcl_NC_006958_1_prot_WP_003857708_1_85 and lcl_NC_006958_1_prot_WP_011013378_1_87 and lcl_NC_006958_1_prot_WP_011013379_1_88 and lcl_NC_006958_1_prot_WP_011013380_1_89 and lcl_NC_006958_1_prot_WP_011013381_1_91)
   Rhea 20560, 20557; KEGG R00131; MetaNetX MNXR105153

160. Alcohol dehydrogenase  reverse rxn  acetaldehyde   ethanol, EC 1.1.1.1, 1.1.1.71
   NADH + Acetaldehyde + H+ -> NAD+ + Ethanol  (cytosol)
   Genes: lcl_NC_006958_1_prot_WP_011014164_1_1124 or lcl_NC_006958_1_prot_WP_011015397_1_2680
   Rhea 25292, 25293; KEGG R00754; MetaNetX MNXR95725

161. Alcohol dehydrogenase (ethanol), EC 1.1.1.1, 1.1.1.71
   Ethanol + NAD+ <-> NADH + H+ + Acetaldehyde  (cytosol)
   Genes: lcl_NC_006958_1_prot_WP_011014164_1_1124 or lcl_NC_006958_1_prot_WP_011015397_1_2680 or lcl_NC_006958_1_prot_WP_011015597_1_2920
   Rhea 25292, 25293; KEGG R00754; MetaNetX MNXR95725

162. Alcohol dehydrogenase (ethanol, NADP), EC 1.1.1.71, 1.1.1.184, 1.1.1.2, 1.1.1.1, 1.1.1.21
   Acetaldehyde + H+ + NADPH -> NADP+ + Ethanol  (cytosol)
   Genes: lcl_NC_006958_1_prot_WP_011013571_1_326
   KEGG R00746; MetaNetX MNXR95726

163. Aldehyde dehydrogenase (acetaldehyde, NAD), EC 1.2.1.5, 1.2.1.3
   NAD+ + H2O + Acetaldehyde -> NADH + Acetate + 2 H+  (cytosol)
   Genes: lcl_NC_006958_1_prot_WP_011013720_1_527 or lcl_NC_006958_1_prot_WP_011015295_1_2545 or lcl_NC_006958_1_prot_WP_011015386_1_2669 or lcl_NC_006958_1_prot_WP_011265946_1_2345
   Rhea 25294, 25295; KEGG R00710; MetaNetX MNXR95749

164. Aldehyde dehydrogenase (acetaldehyde, NADP), EC 1.2.1.5, 1.2.1.4, 1.2.1.-
   H2O + Acetaldehyde + NADP+ -> Acetate + NADPH + 2 H+  (cytosol)
   Genes: lcl_NC_006958_1_prot_WP_011013720_1_527 or lcl_NC_006958_1_prot_WP_011015386_1_2669
   Rhea 25300, 25301; KEGG R00711; MetaNetX MNXR95750

165. ALCD3
   1-Propanol + NAD+ <-> NADH + H+ + Propanal  (cytosol)
   Genes: lcl_NC_006958_1_prot_WP_011015597_1_2920

166. Alcohol dehydrogenase Propanal, EC 1.1.1.51, 1.1.1.2, 1.1.1.1, 1.1.1.202, 1.1.1.21
   NADH + H+ + Propanal <-> 1-Propanol + NAD+  (cytosol)
   Genes: lcl_NC_006958_1_prot_WP_011015597_1_2920
   KEGG R02377; MetaNetX MNXR95727

167. Aldehyde dehydrogenase  propanal  NAD
   H2O + NAD+ + Propanal -> NADH + Propionate (n-C3:0) + 2 H+  (cytosol)
   Genes: lcl_NC_006958_1_prot_WP_011013720_1_527 or lcl_NC_006958_1_prot_WP_011015295_1_2545
   MetaNetX MNXR95751

168. Aldehyde dehydrogenase (propanal, NADP)
   H2O + NADP+ + Propanal -> NADPH + Propionate (n-C3:0) + 2 H+  (cytosol)
   Genes: lcl_NC_006958_1_prot_WP_011015386_1_2669
   MetaNetX MNXR95754